Sulfite efflux pump SSU1 (SSU1, YPL092W, UniProt P41930); also called Sulfite sensitivity protein SSU1

Organism: Saccharomyces cerevisiae S288C
Location: Cell membrane; Multi-pass membrane protein
General function: Involved in transmembrane transport
Specific function: Involved in efflux of free sulfite. Mutations in the SSU1 gene cause sensitivity to sulfite

Metabolites:
Sulfite

Gene Ontology:
Component: cell part; membrane part; intrinsic to membrane; integral to membrane
Process: transport; transmembrane transport; establishment of localization

References:
PMID 9294463, PMID 16879422, PMID 9169875, PMID 17322287, PMID 12368245, PMID 8082198, PMID 10870099, PMID 16847258, PMID 17563356, PMID 18407956